# glutathione:hydrogen-peroxide oxidoreductase
KEGG reaction R00274

Equation
Hydrogen peroxide + 2 Glutathione <=> Glutathione disulfide + 2 H2O

Compounds
  H2O (C00001, H2O)
  Hydrogen peroxide (C00027, H2O2)
  Glutathione (C00051, C10H17N3O6S)
  Glutathione disulfide (C00127, C20H32N6O12S2)

Substrate-product pairs
  Glutathione / Glutathione disulfide (RC00011)

Pathways
  Glutathione metabolism (map00480)
  Metabolic pathways (map01100)

Enzymes
  glutathione peroxidase (EC 1.11.1.9)

Orthologs
  glutathione peroxidase (gpx, btuE, K00432): human GPX6, GPX1, GPX2, GPX3, GPX5, GPX7, GPX8; Arabidopsis GPX8, GPX1, GPX2, GPX3, GPX4, GPX5, GPX6, GPX7; E. coli btuE

Cross-references
  RHEA: 16836
